Relations of Homo sapiens AGTR2 in Comparative Toxicogenomics Database, through Pathway Commons
Gene-to-gene relations here were derived automatically, often by joining two papers through a shared chemical. They need not mean that one gene acts on the other.

AGTR2 controls expression of NOS3 [PMID 18551021].
AGTR2 is affected by PD123319; copper(II) sulfate [PMID 19549813]; entinostat [PMID 27188386]; paraquat [PMID 20035857]; tetrathiomolybdate(2-) [PMID 19323979]; triclosan [PMID 30510588]; valproic acid [PMID 29154799].